Organism: not recorded
EC: 1.4.3.-

Reactions catalysed:
1-Methylhistamine + Water + Oxygen => Methylimidazole acetaldehyde + Ammonia + Hydrogen peroxide

Enzyme or complex: Monoamine oxidase (Amine oxidase, XELAEV_18012414mg, UniProt A0A1L8HF66)